Candidate Homo sapiens genes, from OCR of the figure and alias matching: AFF1, AFF2, AFF3, AFF4

Caption: The proposed biosynthetic pathway exhibits a multi-modular architecture and requires acyl-CoA as the starter unit and malonyl-ACP as the extender unit. The KS domain catalyzes a decarboxylative Claisen (CO2) condensation between the growing chain and an extender unit attached to the ACP domain (gray circles), whereas the AT domain selects and loads an extender unit to the ACP. The oxide-reductase that includes the KR and DH domains sequentially reduces the β-keto group to a β-hydroxy group and α-double bond. Additional ER domains reduce the α-double bond to a saturated product, and TE cleaves the synthesized acyl chain. Enzymatic domains: ACP: acyl carrier protein, AT: acyl transferase, KS: ketoacyl synthase, KR: keto reductase, DH: dehydratase, ER: enoyl reductase, TE: thioesterase.
Paper: Global gene expression analyses of the alkamide-producing plant Heliopsis longipes supports a polyketide synthase-mediated biosynthesis pathway. Génesis V. Buitimea-Cantúa, et al. PeerJ. 2020;8:e10074. PMC7521342, F5
Pathway figure: Global gene expression analyses of the alkamide-producing plant Heliopsis longipes supports a polyketide synthase-mediated biosynthesis pathway
